Histidine metabolism in Clostridium ljungdahlii DSM 13528
Subsystem of iHN637, a genome-scale metabolic model of Clostridium ljungdahlii DSM 13528. It holds 14 reactions and 16 genes.

1. ATP phosphoribosyltransferase (ATPPRT), EC 2.4.2.17
   ATP + 5-Phospho-alpha-D-ribose 1-diphosphate → Diphosphate + 1-(5-Phosphoribosyl)-ATP  (cytosol)
   Genes: CLJU_RS05725

2. Phosphoribosyl-ATP pyrophosphatase (PRATPP), EC 3.6.1.31
   H2O + 1-(5-Phosphoribosyl)-ATP → H+ + Diphosphate + 1-(5-Phosphoribosyl)-AMP  (cytosol)
   Genes: CLJU_RS05765

3. Phosphoribosyl-AMP cyclohydrolase (PRAMPC), EC 3.5.4.19
   H2O + 1-(5-Phosphoribosyl)-AMP → 1-(5-Phosphoribosyl)-5-[(5-phosphoribosylamino)methylideneamino]imidazole-4-carboxamide  (cytosol)
   Genes: CLJU_RS05760

4. 1-(5-phosphoribosyl)-5-[(5-phosphoribosylamino)methylideneamino)imidazole-4-carboxamide isomerase (PRMICI), EC 5.3.1.16
   1-(5-Phosphoribosyl)-5-[(5-phosphoribosylamino)methylideneamino]imidazole-4-carboxamide ⇌ 5-[(5-phospho-1-deoxyribulos-1-ylamino)methylideneamino]-1-(5-phosphoribosyl)imidazole-4-carboxamide  (cytosol)
   Genes: CLJU_RS05745

5. Imidazole-glycerol-3-phosphate synthase (IG3PS), EC 4.1.3.-, 2.4.2.-
   L-Glutamine + 5-[(5-phospho-1-deoxyribulos-1-ylamino)methylideneamino]-1-(5-phosphoribosyl)imidazole-4-carboxamide → 5-Amino-1-(5-Phospho-D-ribosyl)imidazole-4-carboxamide + D-erythro-1-(Imidazol-4-yl)glycerol 3-phosphate + L-Glutamate + H+  (cytosol)
   Genes: hisH and CLJU_RS05755

6. Imidazoleglycerol-phosphate dehydratase (IGPDH), EC 4.2.1.19
   D-erythro-1-(Imidazol-4-yl)glycerol 3-phosphate → H2O + 3-(Imidazol-4-yl)-2-oxopropyl phosphate  (cytosol)
   Genes: hisB

7. Histidinol-phosphate transaminase (HSTPT), EC 2.6.1.9
   L-Glutamate + 3-(Imidazol-4-yl)-2-oxopropyl phosphate → 2-Oxoglutarate + L-Histidinol phosphate  (cytosol)
   Genes: CLJU_RS05750

8. Histidinol-phosphatase (HISTP), EC 3.1.3.15
   H2O + L-Histidinol phosphate → L-Histidinol + Phosphate  (cytosol)
   Genes: CLJU_RS05795

9. Histidinol dehydrogenase (HISTD), EC 1.1.1.23
   H2O + L-Histidinol + 2 NAD+ → 3 H+ + L-Histidine + 2 NADH  (cytosol)
   Genes: CLJU_RS05730

10. Histidase r (HISDr), EC 4.3.1.3
   L-Histidine → Ammonium + Urocanate  (cytosol)
   Genes: CLJU_RS10535 or CLJU_RS16185

11. Urocanase (URCN), EC 4.2.1.49
   H2O + Urocanate → 4-Imidazolone-5-propanoate  (cytosol)
   Genes: CLJU_RS10545

12. Imidazolonepropionase (IZPN), EC 3.5.2.7
   4-Imidazolone-5-propanoate + H2O → N-Formimidoyl-L-glutamate + H+  (cytosol)
   Genes: CLJU_RS10540

13. Formimidoylglutamase (FGLU), EC 3.5.3.8
   N-Formimidoyl-L-glutamate + H2O + H+ → Formamide + L-Glutamate  (cytosol)
   Genes: CLJU_RS10515

14. N-Formyl-L-glutamate amidohydrolase (NFORGLUAH), EC 3.5.1.68
   N-Formyl-L-glutamate + H2O → Formate + L-Glutamate + 2 H+  (cytosol)
   Genes: CLJU_RS12030

Genes: CLJU_RS05725, CLJU_RS10515, CLJU_RS05730, hisB, hisH, CLJU_RS05755, CLJU_RS10535, CLJU_RS16185, CLJU_RS05795, CLJU_RS05750, CLJU_RS10540, CLJU_RS12030, CLJU_RS10545, CLJU_RS05760, CLJU_RS05765, CLJU_RS05745